MNXR151111: chymotrypsin C

Reaction: a chymotrypsin C substrate + H2O = N-terminal L-alpha-amino-acid residue + C-terminal proteinogenic amino-acid residue
Mass and charge balanced.
Compounds:
- a chymotrypsin C substrate (MNXM1089715; metacycM:Chymotrypsin-C-Substrates), C4H4N2O2*4, charge 0, SMILES [*]N[C@@H]([*])C(=O)N[C@@H]([*])C([*])=O
- H2O (WATER; mnx:WATER), H2O, charge 0, SMILES [H]O[H]
- N-terminal L-alpha-amino-acid residue (MNXM729029; chebi:78597), C2H4NO*2, charge 1, SMILES [*]C(=O)[C@H]([*])[NH3+]
- C-terminal proteinogenic amino-acid residue (MNXM729060; chebi:90782), C2H2NO2*2, charge -1, SMILES [*]N[C@@H]([*])C(=O)[O-]
EC numbers: 3.4.21.2 (chymotrypsin C)

The same reaction in each source database:
- MetaCyc 3.4.21.2-RXN: a chymotrypsin C substrate + H2O => a peptide + a peptide
